One subsystem of Swainston2016 - Reconstruction of human metabolic network (Recon 2.2) (BioModels MODEL1603150001), a genome-scale metabolic model of Homo sapiens: 27 reactions and 9 genes.

1. GTP cyclohydrolase I, EC 3.5.4.16
   H2O + GTP(4-) → H+ + formate + 7,8-dihydroneopterin 3'-triphosphate(4-)  (cytoplasm)
   Genes: GCH1
   Evidence: PMID 10727395
   Note: The reaction involves hydrolysis of two C-N bonds and isomerization of the pentose unit; the recyclization may be non-enzymic

2. 6-pyruvoyltetrahydropterin synthase, EC 4.2.3.12
   7,8-dihydroneopterin 3'-triphosphate(4-) → triphosphate(5-) + dyspropterin  (cytoplasm)
   Genes: PTS
   Evidence: PMID 10727395
   Note: Formery EC 4.6.1.10; New EC 4.2.3.12 catalyses triphosphate elimination and an intramolecular redox reaction in the presence of Mg2+. It has been identified in human liver. The product is 6-pyruvoyltetrahydrobiopterin

3. sepiapterin reductase, EC 1.1.1.153
   2 H+ + 2 NADPH(4-) + dyspropterin → 2 NADP(3-) + 5,6,7,8-tetrahydrobiopterin  (cytoplasm)
   Genes: SPR
   Evidence: PMID 10727395

4. L-Phenylalanine,tetrahydrobiopterin:oxygen oxidoreductase (4-hydroxylating) Phenylalanine, tyrosine and tryptophan biosynthesis EC:1.14.16.1
   dioxygen + 5,6,7,8-tetrahydrobiopterin + L-phenylalanine ⇌ H2O + 6,7-dihydrobiopterin + L-tyrosine  (cytoplasm)
   Genes: PAH
   Evidence: PMID 3298976, 4074362

5. 6,7-dihydropteridine reductase, EC 1.6.99.7
   H+ + NADH(2-) + 6,7-dihydrobiopterin → NAD(1-) + 5,6,7,8-tetrahydrobiopterin  (cytoplasm)
   Genes: QDPR
   Evidence: PMID 10727395

6. L-Tryptophan,tetrahydrobiopterin:oxygen oxidoreductase (5-hydroxylating) Tryptophan metabolism EC:1.14.16.4
   dioxygen + 5,6,7,8-tetrahydrobiopterin + L-tryptophan ⇌ H2O + 5-hydroxy-L-tryptophan + 6,7-dihydrobiopterin  (cytoplasm)
   Genes: TPH1 or TPH2

7. 6,7-dihydropteridine reduction
   5-methyltetrahydrofolate(2-) + 6,7-dihydrobiopterin → H+ + 5,6,7,8-tetrahydrobiopterin + (6R)-5,10-methylenetetrahydrofolate(2-)  (cytoplasm)
   Evidence: PMID 3735413

8. NADPH:6,7-dihydropteridine oxidoreductase Folate biosynthesis EC:1.5.1.34
   H+ + NADPH(4-) + 6,7-dihydrobiopterin → NADP(3-) + 5,6,7,8-tetrahydrobiopterin  (cytoplasm)
   Genes: QDPR
   Evidence: PMID 7317032

9. 6-Lactoyl-5,6,7,8-tetrahydropterin:NADP+ 2-oxidoreductase Folate biosynthesis EC:1.1.1.220
   H+ + NADPH(4-) + dyspropterin → NADP(3-) + 6-lactoyl-5,6,7,8-tetrahydropterin  (cytoplasm)
   Genes: SPR
   Evidence: PMID 1883349, 2511841

10. Tetrahydrobiopterin:NADP+ oxidoreductase Folate biosynthesis EC:1.1.1.153
   H+ + NADPH(4-) + 6-lactoyl-5,6,7,8-tetrahydropterin → NADP(3-) + 5,6,7,8-tetrahydrobiopterin  (cytoplasm)
   Genes: SPR
   Evidence: PMID 1883349

11. 2-Amino-4-hydroxy-6-(erythro-1,2,3-trihydroxypropyl) dihydropteridine triphosphate 7,8-8,9-dihydrolase Folate biosynthesis EC:3.5.4.16
   H2O + 4 H+ + 7,8-dihydroneopterin 3'-triphosphate(4-) ⇌ 2,5-Diamino-6-(5-triphosphoryl-3,4-trihydroxy-2-oxopentyl)- amino-4-oxopyrimidine  (cytoplasm)
   Genes: GCH1
   Evidence: PMID 10727395

12. GTP 7,8-8,9-dihydrolase Folate biosynthesis EC:3.5.4.16
   4 H+ + 2,5-diamino-6-ribosylamino-4(3H)pyrimidinone 5'-triphosphate ⇌ 2,5-Diamino-6-(5-triphosphoryl-3,4-trihydroxy-2-oxopentyl)- amino-4-oxopyrimidine  (cytoplasm)
   Genes: GCH1
   Evidence: PMID 10727395

13. GTP cyclohydrolase I, nuclear, EC 3.5.4.16
   H2O + GTP(4-) → H+ + formate + 7,8-dihydroneopterin 3'-triphosphate(4-)  (nucleus)
   Genes: GCH1
   Evidence: PMID 10727395
   Note: The reaction involves hydrolysis of two C-N bonds and isomerization of the pentose unit; the recyclization may be non-enzymic

14. 6-pyruvoyltetrahydropterin synthase, nuclear, EC 4.2.3.12
   7,8-dihydroneopterin 3'-triphosphate(4-) → triphosphate(5-) + dyspropterin  (nucleus)
   Genes: PTS
   Evidence: PMID 10727395
   Note: Formery EC 4.6.1.10; New EC 4.2.3.12 catalyses triphosphate elimination and an intramolecular redox reaction in the presence of Mg2+. It has been identified in human liver. The product is 6-pyruvoyltetrahydrobiopterin

15. sepiapterin reductase, nuclear, EC 1.1.1.153
   2 H+ + dyspropterin + 2 NADPH(4-) → 2 NADP(3-) + 5,6,7,8-tetrahydrobiopterin  (nucleus)
   Genes: SPR
   Evidence: PMID 10727395, 14729142

16. r0709, EC 3.5.4.16
   H2O + 4 H+ + 7,8-dihydroneopterin 3'-triphosphate(4-) ⇌ 2,5-Diamino-6-(5-triphosphoryl-3,4-trihydroxy-2-oxopentyl)- amino-4-oxopyrimidine  (nucleus)
   Genes: GCH1
   Evidence: PMID 10727395

17. r0778, EC 3.5.4.16
   4 H+ + 2,5-diamino-6-ribosylamino-4(3H)pyrimidinone 5'-triphosphate ⇌ 2,5-Diamino-6-(5-triphosphoryl-3,4-trihydroxy-2-oxopentyl)- amino-4-oxopyrimidine  (nucleus)
   Genes: GCH1
   Evidence: PMID 10727395

18. r0776, EC 3.5.4.16
   H2O + Formamidopyrimidine nucleoside triphosphate ⇌ 5 H+ + formate + 2,5-diamino-6-ribosylamino-4(3H)pyrimidinone 5'-triphosphate  (nucleus)
   Genes: GCH1
   Evidence: PMID 10727395

19. Tetrahydrobiopterin-4a-carbinolamine dehydratase, EC 4.2.1.96
   4a-hydroxytetrahydrobiopterin → H2O + 6,7-dihydrobiopterin  (cytoplasm)
   Genes: PCBD1
   Evidence: PMID 10727395
   Note: SAB based on PMID 10727395

20. GTP 7,8-8,9-dihydrolase Folate biosynthesis EC:3.5.4.16
   H2O + 4 H+ + GTP(4-) ⇌ Formamidopyrimidine nucleoside triphosphate  (cytoplasm)
   Genes: GCH1
   Evidence: PMID 10727395

21. r0121, EC 3.5.4.16
   H2O + 4 H+ + GTP(4-) ⇌ Formamidopyrimidine nucleoside triphosphate  (nucleus)
   Genes: GCH1
   Evidence: PMID 10727395

22. RE0830, EC 4.2.1.96
   4a-hydroxytetrahydrobiopterin ⇌ H2O + 7,8-dihydrobiopterin  (cytoplasm)
   Evidence: PMID 10727395, 1355046, 1988938

23. RE2660
   O2-4a-cyclic-tetrahydrobiopterin ⇌ 7,8-dihydrobiopterin  (cytoplasm)
   Evidence: PMID 9647871

24. RE0830, EC 4.2.1.96
   4a-hydroxytetrahydrobiopterin ⇌ H2O + 7,8-dihydrobiopterin  (nucleus)
   Genes: PCBD2 or PCBD1
   Evidence: PMID 10727395, 1355046, 1988938

25. RE2660, EC 4.2.1.96
   O2-4a-cyclic-tetrahydrobiopterin ⇌ 7,8-dihydrobiopterin  (nucleus)
   Genes: PCBD2 or PCBD1
   Evidence: PMID 8921004

26. RE1709, EC 4.2.1.96
   4a-hydroxytetrahydrobiopterin ⇌ H2O + O2-4a-cyclic-tetrahydrobiopterin  (cytoplasm)
   Evidence: PMID 10727395, 8921004

27. RE1709, EC 4.2.1.96
   4a-hydroxytetrahydrobiopterin ⇌ H2O + O2-4a-cyclic-tetrahydrobiopterin  (nucleus)
   Genes: PCBD2 or PCBD1
   Evidence: PMID 10727395, 8921004

Subsystem: Tetrahydrobiopterin metabolism